The Bacterial Type III-Target Cell Pore (IIITCP) Family (TC 1.C.36)

Transporter Classification Database family. Class 1: Channels/Pores; subclass 1.C: Pore-Forming Toxins (Proteins and Peptides). 14 transport systems.

1.C.36.1.1  IIITCP protein complex EspB/EspD (SctBE). The topology of and EspD interaction sites in EspB have been defined (Luo and Donnenberg, 2011). EspD inserts into the membrane with its two helical hairpins traversing the membrane with the N- and C-termini on the extraluminal surface, forming 2.5 diameter pores (Chatterjee et al. 2015). EspD (SctE) plays a dominant role in pore formation as it assembles into an oligomeric state, regardless of pH, membrane contact, or the presence of EspB (SctB). Subsequently, EspB subunits integrate into EspD homo-oligomers to create EspB-EspD hetero-oligomers that adopt a transmembrane orientation to create a functional pore complex (Gershberg et al. 2024).
Example: EspB/EspD of E. coli EspB (NP_290254) EspD (NP_290255) [Gram-negative bacteria]
Substrates: protein polypeptide chain
Proteins: O69413 - EspD - Escherichia coli - 2 TMS - Cell inner membrane / Multi-pass membrane protein; Q8XC86 - EspB - Escherichia coli O157:H7 - 1 TMS - Membrane / Multi-pass membrane protein
PMIDs: 9721271, 11206551, 11258796

1.C.36.2.1  IIITCP protein complex, YopB/YopD (Olsson et al., 2004). TMS2 is essential for function, while TMS1 is partially defective for translocation, pore formation, and signaling (Ryndak et al. 2005). The system forms a multimeric integral membrane complex (Montagner et al., 2011). Mutants have been isoated which show defects in effector translocation and pore formation, and many of these are in a C-terminal domain (Solomon et al. 2015).
Example: YopB/YopD of Yersinia pseudotuberculosis YopB (Q06114) YopD (Q06131) [Proteobacteria]
Substrates: protein polypeptide chain
Proteins: sctE (Q06114) - Type 3 secretion system translocon protein SctE - Yersinia pseudotuberculosis serotype I (strain IP32953) - 3 TMS - Cell membrane / Multi-pass membrane protein; sctB (Q06131) - Type 3 secretion system translocon protein SctB - Yersinia pseudotuberculosis serotype I (strain IP32953) - 1 TMS - Cell inner membrane / Multi-pass membrane protein
Structures: 1KDL, 1OOS
PMIDs: 8418066, 15358858
Pfam: PF05844

1.C.36.2.2  IIITCP protein complex, PopB/PopD. Purified PopB and PopD form pores in model membranes (Romano et al., 2011). PopB in isolation forms a biimodal distribution of two complexes with 6 and 12 subunits while PopD forms a hexameric complex. However when present together, they form a hexadecameric transmembrane complex (Romano et al. 2016). PopB assists with the proper insertion of PopD into cell membranes and is required for the formation of a functional translocon and host infection (Tang et al. 2018).
Example: PopB/PopD of Pseudomonas aeruginosa PopB (AAO91773) PopD (AAO91774) [Gram-negative bacteria]
Substrates: protein
Proteins: O30529 - PopB - Pseudomonas aeruginosa - 2 TMS; popD (Q9I323) - PopD - Pseudomonas aeruginosa - 1 TMS - Cell inner membrane / Multi-pass membrane protein
PMIDs: 9371466, 10984043, 12949185
Pfam: PF05844

1.C.36.2.3  Translocator complex AopB/AopD of 347 and 299 aas, respectively. AopB has been crystalized and the structure determined for this protein in complex with the AcrH chaperone protein (Nguyen et al. 2015). The structure revealed unique interactions between the various interfaces of AopB and AcrH, with the N-terminal "molecular anchor" of AopB crossing into the "N-terminal arm" of AcrH. AopB adopts a novel fold, and its transmembrane regions form two pairs of helical hairpins.
Example: AopBD of Aeromonas hydrophila
Substrates: protein polypeptide chain
Proteins: Q6TLM9 - Acr1 - Aeromonas hydrophila; Q6TLL9 - AopD - Aeromonas hydrophila - 1 TMS

1.C.36.3.1  IIITCP protein complex, IpaB/IpaC/IpaD. Physical contact with host cells initiates secretion and leads to assembly of a pore, IpaB/IpaC, in the host cell membrane. The active needle tip complex of S. flexneri is composed of a tip protein, IpaD, and the two pore-forming proteins, IpaB and IpaC. The atomic structures of IpaD and a protease-stable coiled-coil fragment in the N-terminal regions of IpaB from S. flexneri and the homologous SipB from Salmonella enterica have been determined (Barta et al. 2012). Structural comparisons revealed similarity to the coiled-coil regions of pore-forming proteins such as colicin Ia (TC# 1.C.1.1.1). Interaction between IpaB and IpaD at the needle tip is key to host cell sensing, orchestration of IpaC secretion and its subsequent assembly at needle tips (Veenendaal et al. 2007). The N-terminus of IpaC is extracellular and the C-terminus is intracellular, and its topology has been studied (Russo et al. 2019). Residures lining the pore channel of the plasma membrane-embedded Shigella flexneri type 3 secretion translocase, IpaB, have been identified (Chen et al. 2021).
Example: IpaB/IpaD of Shigella dysenteriae IpaB (P18011) IpaD (P18013) IpaC (P18012) [Proteobacteria]
Proteins: ipaD (P18013) - Invasin IpaD - Shigella flexneri - Secreted; sctE (Q03945) - Type 3 secretion system translocon protein SctE - Shigella dysenteriae - 4 TMS; sctB (P18012) - Type 3 secretion system translocon protein SctB - Shigella flexneri - 1 TMS
Structures: 2J0N, 2J0O, 2JAA, 3R9V, 4D3E, 5VXJ, 5VXK, 5VXL, 5VXM
PMIDs: 1766387, 3057506, 2552264, 11115111, 11292750, 14573649, 12384590, 3071655, 7957095, 15731041, 17077085
Pfam: PF06511

1.C.36.3.2  IIITCP protein complex, SipB/SipD of pathogenicity island 1 (SPI1)Gram-negative bacteria SipB/SipD of Salmonella typhimurium SipB (AAL21765) SipD (AAL21763)
Substrates: protein polypeptide chain
Proteins: sctE1 (Q56019) - SPI-1 type 3 secretion system translocon protein SctE - Salmonella typhimurium (strain LT2 / SGSC1412 / ATCC 700720) - 3 TMS - Secreted / Multi-pass membrane protein; sipD (Q56026) - Cell invasion protein SipD - Salmonella typhimurium (strain LT2 / SGSC1412 / ATCC 700720) - Secreted
Structures: 3TUL, 2YM0, 2YM9, 3NZZ, 3O00, 3O01, 3O02, 3ZQB, 3ZQE
PMIDs: 7608068, 11677609, 8748032, 10051653, 10972796, 10972831, 12169593, 12068811, 14662750, 8522512, 9194702, 10692170
Pfam: PF06511

1.C.36.3.3  IIITCP complex, BipB/BipD (BipB, 620aas; BipD, 310aas)
Example: BipB/BipD of Burkholderia pseudomallei BipB (Q3JL23) BipD (Q3JL26) [Proteobacteria]
Substrates: protein polypeptide chain
Proteins: bipB (Q3JL23) - Translocator protein BipB - Burkholderia pseudomallei (strain 1710b) - 2 TMS; bipD (Q3JL26) - Translocator protein BipD - Burkholderia pseudomallei (strain 1710b) - Secreted

1.C.36.3.4  IIITCP complex, BipB/BipD (Cell invasion protein complex).
Example: BipB/D of Protens mirablis BipB (B4EYC8) BipD (B4EYC6) [Proteobacteria]
Substrates: protein polypeptide chain
Proteins: B4EYC8 - Putative cell invasion protein - Proteus mirabilis (strain HI4320) - 4 TMS; B4EYC6 - Putative cell invasion protein - Proteus mirabilis (strain HI4320)

1.C.36.3.5  IIITCP complex protein, CopB of 852aas; 4TMSs
Example: CopB of Parachlamydia acathamoebae (F8KWQ0) [Chlamydia]
Substrates: protein polypeptide chain
Protein: F8KWQ0 - Putative type III secretion translocator protein CopB - Parachlamydia acanthamoebae (strain UV7) - 4 TMS

1.C.36.3.6  Putative channel-forming system of a bacterial type III secretion system (see family description). The two proteins included in this system are encoded by genes that are in a gene cluster that includes a type III secretion system and a chaparone protein of 166 aas, SicA (AKM45441).
Example: Pore-forming two component system of Burkholderia contaminans
Substrates: protein
Proteins: AKM45440 - AKM45440.1 hypothetical protein NL30_37135 - Burkholderia contaminans - 2 TMS; AKM45439 - AKM45439.1 hypothetical protein NL30_37130 - Burkholderia contaminans

1.C.36.3.7  Type III secretion system translocon, consisting of two subunits, SctB (320 aas and 1 or 2 TMSs) and SctE (575 aas and 2 or 3 TMSs). The TMSs of SctB and SctE dictate membrane destination (bacterial versus host membrane). The TMSs are involved in the ability of the protein to translocate into and across the host cell membrane (Jenia et al. 2021).
Example: SctB-SctE of E. coli
Substrates: protein
Proteins: WP_209392464.1 - type III secretion system translocon subunit SctB - Escherichia coli - 2 TMS; WP_209392463 - WP_209392463.1 type III secretion system translocon subunit SctE - Escherichia coli - 2 TMS

1.C.36.4.1  IIITCP protein complex, BopB/BopD (Nogawa et al., 2004)BacteriaBopB/BopD of Bordetella bronchiseptica BopB (NP_888166) BopD (NP_888165)
Substrates: protein polypeptide chain
Proteins: Q9REZ5 - BopB - Bordetella bronchiseptica - 4 TMS - Cell inner membrane / Multi-pass membrane protein; Q9REZ6 - Outer protein D, BopD - Bordetella bronchiseptica - Cell inner membrane / Multi-pass membrane protein
PMIDs: 10712682

1.C.36.5.1  IIICP protein complex SseB/SseC/SseD; SseB: translocon sheath protein; SseC and SseD: translocon pore subunits of the Salmonella pathogenicity island 2 (SPI2)
Example: Gram-negative bacteriaSseB/SseC/SseD of Salmonella typhimurium SseB (CAA12185) SseC (CAA12187) SseD (CAA12188)
Substrates: protein polypeptide chain
Proteins: sctE2 (O84947) - SPI-2 type 3 secretion system translocon protein SctE - Salmonella typhimurium (strain LT2 / SGSC1412 / ATCC 700720) - 2 TMS - Secreted; sseB (Q7BVH7) - Secreted effector protein SseB - Salmonella typhimurium (strain LT2 / SGSC1412 / ATCC 700720) - 1 TMS - Secreted; sctB2 (Q9R803) - SPI-2 type 3 secretion system translocon protein SctB - Salmonella typhimurium (strain LT2 / SGSC1412 / ATCC 700720) - 2 TMS - Secreted
PMIDs: 9786193, 9786194, 11677609, 11567004, 11159962, 12724372, 15256549, 16757591, 12603739
Pfam: PF03433

1.C.36.6.1  EspA/D
Example: Bacteria Proteobacteria EspA/D of E. coli O157:H7
Substrates: protein polypeptide chain